# Diacylglycerol pyrophosphate phosphatase 1 (DPP1, YDR284C, UniProt Q05521); also called DGPP phosphatase, Phosphatidate phosphatase

Organism: Saccharomyces cerevisiae S288C
EC: 3.6.1.75, 3.1.3.106, 3.1.3.4
Location: Vacuole membrane; Multi-pass membrane protein
General function: Involved in catalytic activity
Specific function: Catalyzes the dephosphorylation of diacylglycerol phosphate (DGPP) to phosphatidate (PA) and the subsequent dephosphorylation of PA to diacylglycerol (DAG). Together with LPP1, regulates intracellular DGPP and PA levels which are phospholipid molecules believed to play a signaling role in stress response. Can also use lysophosphatidic acid (LPA) as a substrate. Substrate preference is DGPP > LPA > PA

## Reactions
LPA(16:0/0:0) + water <=> DG(16:0/16:0/0:0) + phosphate + hydron

## Pathways
Ether lipid metabolism (PW002492); Glycerophospholipid metabolism (PW002493); Sphingolipid metabolism (PW002479); Ether lipid metabolism (ec00565); Glycerolipid metabolism (ec00561); Glycerophospholipid metabolism (ec00564); Sphingolipid metabolism (ec00600)

## Metabolites
lysophosphatidic acid; hydron; water; phosphate; PA(18:1(9Z)/0:0)

## Gene Ontology
Component: cell part; membrane
Function: catalytic activity

## References
PMID 9169867, PMID 17322287, PMID 8567632, PMID 11139591, PMID 12799368, PMID 14630917, PMID 10545184, PMID 14562095, PMID 14562106, PMID 14642771, PMID 15665377, PMID 17330950, PMID 18407956